MNXR99978: Beta-1,4 N-acetylgalactosaminyltransferase

Reaction: UDP-N-acetyl-alpha-D-galactosamine (MNXM1100890) + Ganglioside GM3 (homo sapiens) (MNXM8636) = UDP (MNXM1102128) + Ganglioside GM2 (homo sapiens) (MNXM1103862)
Not balanced or not checked.

The same reaction in each source database:
- BiGG GALGT2 (Beta-1,4 N-acetylgalactosaminyltransferase): H+ + Ganglioside GM2 (homo sapiens) + UDP C9H11N2O12P2 = Ganglioside GM3 (homo sapiens) + UDP-N-acetyl-D-galactosamine
- BiGG HMR_0827 ((N-Acetylneuraminyl)-Galactosylglucosylceramide N-Acetylgalactosaminyltransferase): H+ + UDP C9H11N2O12P2 + Ganglioside GM2 (homo sapiens) = UDP-N-acetyl-D-galactosamine + Ganglioside GM3 (homo sapiens)
